Type: peptide, approved drug

Targets:
1. CCK1 receptor [Cckar] (agonist, full agonist; pIC50 6.2; rat; PMID 1975695)
2. CCK2 receptor [Cckbr] (agonist, full agonist; pIC50 9.1; mouse; PMID 1975695)

Ligand: pentagastrin